Pathway figure: Mechanism of neuroprotective effects of genistein against neuropathological insults of Alzheimer’s disease
Paper: Emerging Signal Regulating Potential of Genistein Against Alzheimer’s Disease: A Promising Molecule of Interest. Md. Sahab Uddin, et al. Front Cell Dev Biol. 2019;7:197. PMC6763641, F2
Candidate Mus musculus genes, from OCR of the figure and alias matching: App, oh, Apk, pc, pk

Caption: Mechanism of neuroprotective effects of genistein against neuropathological insults of Alzheimer’s disease. In the amyloidogenic pathway, cleavages of APP by β- and γ-secretases lead to the genesis of Aβ peptides and in the non-amyloidogenic pathway, cleavages of APP by α- and γ-secretases causes the formation of p3 and AICD. Genistein by activating PKC signaling pathway enhances the non-amyloidogenic pathway of APP cleavage by increasing α-secretase activity and in the amyloidogenic pathway genistein block the formation of Aβ peptides by reducing γ-secretase. Genistein also reduces tau pathology by blocking intracellular calcium levels as well as inhibit oxidative stress-mediated neuronal death by inhibiting the ROS release from the mitochondria as well as promote autophagic clearance of aggregate-prone proteins. APP, amyloid precursor protein; sAPP, soluble APP; CTF, C-terminal fragment; AICD, APP intracellular domain; ROS, reactive oxygen species.
